EC 1.3.99.B13: 3-(methylthio)propionyl-CoA dehydrogenase (BRENDA)
Reaction: 3-(methylthio)propionyl-CoA + acceptor = (2E)-3-(methylthio)prop-2-enoyl-CoA + reduced acceptor
Class: Oxidoreductases > Acting on the CH-CH group of donors > With unknown physiological acceptors
Synonyms: 3-methylmercaptopropionyl-CoA dehydrogenase, DmdC, SPO3804